Pathway figure: IL‐17 regulates cholesterol metabolism
Paper: Targeting IL‐17 Presents a Promising Strategy for Treating Diseases Related to the Dysregulation of Lipid Homeostasis. Chen Zhang, et al. Mediators Inflamm. 2026;2026(NA). PMC13239054, F3
Possible Homo sapiens genes, matched automatically to the figure's text: CCL2, CXCL1, ABCA1

Caption: IL‐17 regulates cholesterol metabolism. IL‐17 exerts dual effects on atherosclerosis progression. On the one hand, it promotes inflammation by inducing the secretion of chemokines such as CCL2 and CXCL1 and enhancing Th1 cell activity, thereby increasing macrophage recruitment and foam cell formation. On the other hand, IL‐17 may stabilize atherosclerotic plaques by activating the TGF‐β signaling pathway and the p38 MAPK pathway, thereby reducing lipid deposition and the risk of plaque rupture. Abbreviations: ABCA1, ATP‐binding cassette transporter A1; CCL2, C‐C motif chemokine ligand 2; CXCL1, C‐X‐C motif chemokine ligand 1; RCT, reverse cholesterol transport; Th1, T helper 1 cells
